ESC1 (SGD:S000004832)
Organism: Saccharomyces cerevisiae S288C
Type: Gene Ontology causal activity model

Annotated activities:
- ESC1 has no recorded molecular function [no data found: GO_REF:0000015]
- ESC1 acts in telomere tethering at nuclear periphery [mutant phenotype: PMID 27122604]
- ESC1 acts in subtelomeric heterochromatin formation [mutant phenotype: PMID 12417731]
Other statements:
- ESC1 (located in chromosome, telomeric region (adjacent to nuclear periphery)) [direct assay: PMID 27122604]
- ESC1 (located in nuclear periphery) [direct assay: PMID 12417731]